Reaction: diphosphate + (+)-delta-cadinol = (2E,6E)-farnesyl diphosphate + H2O
Mass and charge balanced.

The same reaction in each source database:
- KEGG: trans,trans-Farnesyl diphosphate + H2O <=> (+)-delta-Cadinol + Diphosphate
- Rhea: (2E,6E)-farnesyl diphosphate + H2O = (+)-delta-cadinol + diphosphate

Names: (2E,6E)-farnesyl-diphosphate diphosphate-lyase [(+)-delta-cadinol-forming]; (+)-delta-cadinol synthase
EC numbers: 4.2.3.212 ((+)-delta-cadinol synthase)
Source identifiers: KEGG R13226, Rhea 78271
MetaNetX MNXR202805
